# ocular albinism type 1 protein
KEGG ortholog K08470
Symbol: OA1, GPR143

[Diseases]
* Ocular albinism (H00169)
* Congenital motor nystagmus (CMN) (H00776)

[Functional classification]
* KEGG Orthology (KO) > Brite Hierarchies > Protein families: signaling and cellular processes > G protein-coupled receptors
* G protein-coupled receptors > Others > Others > Ocular albinism proteins

[Genes in model organisms]
* Homo sapiens (human): GPR143
* Mus musculus (house mouse): Gpr143
* Rattus norvegicus (rat): Gpr143
* Danio rerio (zebrafish): gpr143

[Cross-references]
* GO: 0035643
* TC: 9.A.14.20

[References]
* Bassi MT et al. Cloning of the gene for ocular albinism type 1 from the distal short arm of the X chromosome. Nat Genet 10:13-9 (1995) PMID:7647783
